TNFSF12 (Homo sapiens): relations recorded in Comparative Toxicogenomics Database
Gene-to-gene relations here were derived automatically, often by joining two papers through a shared chemical. They need not mean that one gene acts on the other.

TNFSF12 has its expression controlled by INS [PMID 28628672].
TNFSF12 is affected by 3-Nitrobenzanthrone [PMID 34036453]; 3-isobutyl-1-methyl-7H-xanthine [PMID 28628672]; 4,4'-sulfonyldiphenol [PMID 28628672]; 4-\{[(5,5,8,8-tetramethyl-5,6,7,8-tetrahydronaphthalen-2-yl)carbonyl]amino\}benzoic acid [PMID 16982809]; Aroclor 1254 [PMID 16934159]; Arsenic [PMID 24675094]; Delta(9)-tetrahydrocannabinol [PMID 32272438]; N(alpha)-methyl-L-tryptophan [PMID 31054353]; Rosiglitazone [PMID 16982809]; Tungsten carbide [PMID 18078969]; aripiprazole [PMID 31476115]; aristolochic acid A [PMID 33212167]; benzo[a]pyrene [PMID 26238291]; bisphenol A [PMID 28628672]; bisphenol F [PMID 28628672]; cobalt atom [PMID 18078969]; dexamethasone [PMID 28628672]; hydroquinone [PMID 15452088]; indometacin [PMID 28628672]; lipopolysaccharide [PMID 31059760]; ozone [PMID 31476115]; paracetamol [PMID 26690555, 27761495, 31059760, 33387578]; sodium arsenite [PMID 29301061]; temozolomide [PMID 31758290]; valproic acid [PMID 29154799].